myxothiazol
Homo sapiens, Comparative Toxicogenomics Database, MeSH C030517

Myxothiazol results in increased expression of protein:
- ULK1 (PMID 27629431)

Interactions in context:
- myxothiazol inhibits the reaction [[Cadmium Chloride results in increased abundance of Cadmium] which results in increased expression of BAX protein] (PMID 35413622)
- myxothiazol inhibits the reaction [[Cadmium Chloride results in increased abundance of Cadmium] which results in decreased expression of BCL2 protein] (PMID 35413622)
- myxothiazol promotes the reaction [[Cadmium Chloride results in increased abundance of Cadmium] which results in decreased expression of CASP3 protein] (PMID 35413622)
- myxothiazol inhibits the reaction [[Oxygen deficiency results in increased abundance of Reactive Oxygen Species] which results in increased expression of CD36 mRNA] (PMID 19640849)
- myxothiazol promotes the reaction [[Cadmium Chloride results in increased abundance of Cadmium] which results in decreased expression of COQ10B protein] (PMID 35413622)
- myxothiazol inhibits the reaction [Sodium Chloride results in increased activity of NFAT5 protein] (PMID 16303854)
- myxothiazol inhibits the reaction [Sodium Chloride results in increased expression of SLC6A12 mRNA] (PMID 16303854)
- myxothiazol inhibits the reaction [TNF protein results in increased expression of SOD2 mRNA] (PMID 11264281)

Effects on cell and tissue processes:
- [myxothiazol results in increased positive regulation of peptidyl-threonine phosphorylation] which results in increased AMP-activated protein kinase activity, in Lung, Cell Line, Tumor (PMID 27629431)
- myxothiazol results in increased negative regulation of mitochondrial membrane potential, in HL-60 Cells, Mitochondria (PMID 25163676)
- myxothiazol results in increased positive regulation of peptidyl-threonine phosphorylation, in Lung, Cell Line, Tumor (PMID 27629431)
- myxothiazol results in increased positive regulation of reactive oxygen species biosynthetic process, in HL-60 Cells, Mitochondria (PMID 25163676)
- [Cadmium Chloride results in increased abundance of Cadmium] inhibits the reaction [[myxothiazol results in increased reactive oxygen species metabolic process] which results in increased abundance of Reactive Oxygen Species], in Kidney Tubules, Proximal, Cell Line, Transformed, Mitochondria (PMID 35413622)
- myxothiazol promotes the reaction [[[Cadmium Chloride results in increased abundance of Cadmium] which results in increased reactive oxygen species metabolic process] which results in increased abundance of Reactive Oxygen Species], in Kidney Tubules, Proximal, Cell Line, Transformed, Mitochondria (PMID 35413622)
- myxothiazol results in increased reactive oxygen species metabolic process, in Kidney Tubules, Proximal, Cell Line, Transformed, Mitochondria (PMID 35413622)
- [myxothiazol results in increased reactive oxygen species metabolic process] which results in increased abundance of Reactive Oxygen Species, in Kidney Tubules, Proximal, Cell Line, Transformed, Mitochondria (PMID 35413622)
- myxothiazol inhibits the reaction [anhydrovitamin A results in increased response to oxidative stress], in Jurkat Cells (PMID 18676402)
- myxothiazol inhibits the reaction [Vitamin A deficiency results in increased response to oxidative stress], in Jurkat Cells (PMID 18676402)
